Relations between molecules in a Homo sapiens pathway from KEGG.
Pathway Commons derived these pairs by rule from the database's reactions. Any PMIDs belong to those reactions, and may not test the pair.

prostaglandin H2 is consumed under control of PTGIS [PMID 15115769, 17641676].
leukotriene B4 is consumed under control of CYP4F3 [PMID 9539102, 9799565].
prostaglandin H2 is used to produce prostaglandin I2 [PMID 15115769, 17641676].
leukotriene B4 is used to produce 20-hydroxy-leukotriene B4 [PMID 9539102, 9799565].
CYP4F3 controls production of 20-hydroxy-leukotriene B4 [PMID 9539102, 9799565].
PTGIS controls production of prostaglandin I2 [PMID 15115769, 17641676].

Genes (2): CYP4F3, PTGIS
Small molecules (4): 20-hydroxy-leukotriene B4; leukotriene B4; prostaglandin H2; prostaglandin I2

Pathway: Eicosanoids
Linked maps: Arachidonic acid metabolism